Type: complex
Organism: Homo sapiens

Curated causal relations that act on it:
1. [this complex] (complex: BRCA1, BARD1) up-regulates the activity of [this complex] by ubiquitination.
  Evidence (PMID 12485996; in vitro): Auto‐ubiquitylation stimulates the ubiquitin ligase activity of BRCA1/BARD1 Secondly, BRCA1/BARD1 catalyses the formation of multiple polyubiquitin chains on itself. Remarkably, this auto‐polyubiquitylation potentiates the E3 ubiquitin ligase activity of the BRCA1/BARD1 complex >20‐fold.
2. BARD1 (BRCA1-associated RING domain protein 1) is a component of [this complex].
  Evidence (PMID 25400280): Intriguingly, another BRCA1 complex, the BRCA1–A complex, which itself contains RAP80 along with MERIT40, BRCC36/45 and Abraxas, has been reported to inhibit DNA end resection, suggesting that, in some contexts, BRCA1 may function to limit and/or prevent over resection of DNA breaks.
3. BRCA1 (Breast cancer type 1 susceptibility protein) is a component of [this complex].
  Evidence (PMID 25400280): Intriguingly, another BRCA1 complex, the BRCA1–A complex, which itself contains RAP80 along with MERIT40, BRCC36/45 and Abraxas, has been reported to inhibit DNA end resection, suggesting that, in some contexts, BRCA1 may function to limit and/or prevent over resection of DNA breaks.

Regulated entity: BRCA1-BARD1 complex
Identifier: SIGNOR-C297
Members: BRCA1, BARD1